SynGO synapse annotation of Cald1
GO-CAM causal activity model. Organism: Rattus norvegicus.
Rationale: Fig.2: "Calponin and caldesmon immunoreactivity are postsynaptic." - " (d) Cd-immunolabelling is present as patches in the dendritic shaft of hippocampal neurones and in the dendritic spines (Sp) that emerge from this dendrite (D). The immunoreactivity is particularly enriched by the cell membrane (small arrows), along the microtubules (arrowheads), between the sacks of the spine apparatus (large arrow) and in the post-synaptic density (white arrow).". Experimental description: - "For electron microscopy adult male Wistar rats (220-250 g) were perfused..."
Gene products: Cald1

Annotated activities:
1. activity of Cald1 [electron microscopy, immunodetection assay: PMID 11134639]
   occurs in: postsynapse (part of glutamatergic synapse (part of hippocampal formation)) [PMID 11134639]